Proposed mechanisms of synthesis-dependent strand annealing (SDSA) and mismatch repair
Considerations for homology-based DNA repair in mosquitoes: Impact of sequence heterology and donor template source. Joshua Xin De Ang, et al. PLoS Genet. 2022 Feb;18(2):e1010060. PMC8893643, F4

(A) Double-stranded break caused by Cas9 is followed by 5’–3’ resection of the broken ends, leaving 3’ overhangs which will search for homology to initiate repair. (B) One of the overhanging strands finds homology in the donor and invades very closely to the homology arm-transgene junction, thereby bypassing the recoding on this side of the homology arms. The invading strand synthesises DNA using donor sequences as a template. (C) When this newly synthesised strand recognises homology on the 3’ overhang of the other end of the DSB, it dissociates from the template, anneals to the 3’ overhang, and is ligated to the 5’ end of one of the previously resected strands (squared in blue). (D) The other strand now repairs its break by DNA synthesis and ligation using the invading strand as its template, forming a heteroduplex region (squared in red). (E) Finally, the heteroduplex region is resolved by the mismatch repair pathway which favours the invading strand over the non-invading strand.
